References for The Clostridium difficile TcdE Holin (TcdE Holin) Family (TC 1.E.19)

El Meouche, I. and J. Peltier. (2018). Toxin release mediated by the novel autolysin Cwp19 in. Microb Cell 5: 421-423.
Govind, R. and B. Dupuy. (2012). Secretion of Clostridium difficile toxins A and B requires the holin-like protein TcdE. PLoS Pathog 8: e1002727.
Govind, R., L. Fitzwater, and R. Nichols. (2015). Observations on the Role of TcdE Isoforms in Clostridium difficile Toxin Secretion. J. Bacteriol. 197: 2600-2609.
Jin, M., T. Ye, and X. Zhang. (2013). Roles of bacteriophage GVE2 endolysin in host lysis at high temperatures. Microbiology 159: 1597-1605.
Kong M. and Ryu S. (2015). Bacteriophage PBC1 and its endolysin as an antimicrobial agent against Bacillus cereus. Appl Environ Microbiol. 81(7):2274-83.
Mehner-Breitfeld, D., C. Rathmann, T. Riedel, I. Just, R. Gerhard, J. Overmann, and T. Brüser. (2018). Evidence for an Adaptation of a Phage-Derived Holin/Endolysin System to Toxin Transport in. Front Microbiol 9: 2446.
Sirigi Reddy, A.R., B.P. Girinathan, R. Zapotocny, and R. Govind. (2013). Identification and characterization of Clostridium sordellii toxin gene regulator. J. Bacteriol. 195: 4246-4254.
Takác, M., A. Witte, and U. Bläsi. (2005). Functional analysis of the lysis genes of Staphylococcus aureus phage P68 in Escherichia coli. Microbiology 151: 2331-2342.
Tan, K.S., B.Y. Wee, and K.P. Song. (2001). Evidence for holin function of tcdE gene in the pathogenicity of Clostridium difficile. J. Med. Microbiol. 50: 613-619.
Zimmer, M., N. Vukov, S. Scherer, and M.J. Loessner. (2002). The murein hydrolase of the bacteriophage phi3626 dual lysis system is active against all tested Clostridium perfringens strains. Appl. Environ. Microbiol. 68: 5311-5317.